echinoderm microtubule-associated protein-like 3
KEGG ortholog K18596
Symbol: EML3

Functional classification:
KEGG Orthology (KO) > Brite Hierarchies > Protein families: signaling and cellular processes > Cytoskeleton proteins
Cytoskeleton proteins > Eukaryotic cytoskeleton proteins > Microtubules > Tubulin-binding proteins > EMAP

Genes in model organisms:
Homo sapiens (human): EML3
Mus musculus (house mouse): Eml3
Rattus norvegicus (rat): Eml3
Danio rerio (zebrafish): eml3

References:
Tegha-Dunghu J et al. EML3 is a nuclear microtubule-binding protein required for the correct alignment of chromosomes in metaphase. J Cell Sci 121:1718-26 (2008) doi:10.1242/jcs.019174
